TIM50a-SMN1 complex

Organism: Homo sapiens

Subunits
Survival motor neuron protein (SMN1, UniProt Q16637). The SMN complex plays a catalyst role in the assembly of small nuclear ribonucleoproteins (snRNPs), the building blocks of the spliceosome. Thereby, plays an important role in the splicing of cellular pre-mRNAs. Most spliceosomal snRNPs contain a common set of Sm proteins SNRPB, SNRPD1, SNRPD2, SNRPD3, SNRPE, SNRPF and SNRPG that assemble in a heptameric protein ring on the Sm site of the small nuclear RNA to form the core snRNP. In the cytosol, the Sm proteins SNRPD1, SNRPD2, SNRPE, SNRPF and SNRPG are trapped in an inactive 6S pICln-Sm complex by the chaperone CLNS1A that controls the assembly of the core snRNP. Dissociation by the SMN complex of CLNS1A from the trapped Sm proteins and their transfer to an SMN-Sm complex triggers the assembly of core snRNPs and their transport to the nucleus. Ensures the correct splicing of U12 intron-containing genes that may be important for normal motor and proprioceptive neurons development. May also play a role in the metabolism of small nucleolar ribonucleoprotein (snoRNPs).
Mitochondrial import inner membrane translocase subunit TIM50 (TIMM50, UniProt Q3ZCQ8). Essential component of the TIM23 complex, a complex that mediates the translocation of transit peptide-containing proteins across the mitochondrial inner membrane. Has some phosphatase activity in vitro; however such activity may not be relevant in vivo. Isoform 2 may participate in the release of snRNPs and SMN from the Cajal body.